Set: GERMAN_MIR413
Species: Arabidopsis thaliana
Database: PlantGSEA
Description: Putative targets of mir413 by  German et al. Global identification of microRNA–target RNA pairs by parallel analysis of RNA ends. Nature Biotechnology 26:941-946.
Collection: other

Genes (11):
AT1G09410, AT1G18485, AT2G41080, AT3G04750, AT3G28660, AT4G14050, AT5G02830, AT5G55840, AT5G64270, LAF1, MYB115
